Category: ligand
Organism: Homo sapiens
Source: CellPhoneDB, functional category of intercellular communication

Members (476):
1. ADCYAP1, ADGRE5, ADIPOQ, ADM, ADM2, AGRP, AGT, ALCAM, AMH, ANGPT1, ANGPT2, ANGPT4, ANXA1, APELA, APLN, APOA1, APOA2, APOB, APOE, AREG, ARTN, AVP, BDNF, BMP10, BMP15, BMP2, BMP4, BMP5, BMP6, BMP7, BMP8A, BTC, C1QL1, C1QL2, C1QL3, C1QL4, CALCA, CALCB, CBLN1, CCK, CCL1, CCL11, CCL13, CCL14, CCL15, CCL16, CCL17, CCL18, CCL19, CCL2
2. CCL20, CCL21, CCL22, CCL23, CCL24, CCL25, CCL26, CCL27, CCL28, CCL3, CCL3L1, CCL4, CCL5, CCL7, CCL8, CD200R1, CD209, CD40LG, CD6, CD70, CD8A, CD8B, CER1, CGA, CGB1, CGB2, CGB7, CGB8, CHL1, CLCF1, CLEC4M, CLU, COL10A1, COL11A2, COL12A1, COL15A1, COL16A1, COL17A1, COL19A1, COL20A1, COL21A1, COL22A1, COL24A1, COL26A1, COL27A1, COL28A1, COL6A3, COL6A5, COL6A6, COL8A2
3. CORT, CRH, CRLF2, CSF1, CSF2, CSF2RA, CSF3, CSF3R, CTSG, CX3CL1, CXCL1, CXCL10, CXCL11, CXCL12, CXCL13, CXCL14, CXCL2, CXCL3, CXCL5, CXCL6, CXCL8, CXCL9, DBH, DHH, DKK1, DKK2, DPP4, EBI3, EDN1, EDN2, EDN3, EFNA1, EFNA4, EGF, EPGN, EPHA3, EPO, EPOR, EREG, ERVH48-1, FAS, FASLG, FGF1, FGF10, FGF17, FGF19, FGF2, FGF20, FGF21, FGF22
4. FGF23, FGF3, FGF4, FGF5, FGF6, FGF7, FGF8, FGF9, FGFR3, FGFR4, FGL1, FLT3LG, FLT4, FRZB, FSHB, GAL, GALP, GAS6, GAST, GCG, GDF1, GDF10, GDF11, GDF2, GDF3, GDF5, GDF6, GDF7, GDF9, GDNF, GFRA4, GH1, GH2, GHR, GHRH, GHRL, GIP, GNRH1, GNRH2, GPHA2, GPHB5, GPR15LG, GRP, HBEGF, HCRT, HGF, HHIP, IAPP, ICAM4, ICOS
5. IFNA10, IFNA14, IFNA16, IFNA17, IFNA2, IFNA21, IFNA4, IFNA5, IFNA6, IFNA7, IFNA8, IFNAR2, IFNB1, IFNE, IFNG, IFNK, IFNL1, IFNL2, IFNL3, IFNW1, IGF1, IGF2, IGFBP3, IGFL1, IGFL2, IGFL3, IHH, IL10, IL11, IL12A, IL12B, IL13, IL15, IL15RA, IL17A, IL17C, IL17F, IL17RA, IL17RB, IL17RE, IL18, IL19, IL1A, IL1B, IL1F10, IL1R2, IL1RAP, IL1RL1, IL1RN, IL2
6. IL20, IL21, IL22, IL23A, IL24, IL25, IL26, IL27, IL3, IL33, IL34, IL36A, IL36B, IL36G, IL36RN, IL37, IL4, IL4R, IL5, IL6, IL6R, IL6ST, IL7, IL7R, IL9, IL9R, INHA, INHBA, INHBB, INHBC, INHBE, INS, INSL3, INSL5, JAM3, KDR, KISS1, KITLG, KL, KNG1, LAMA2, LAMA3, LAMC1, LEFTY1, LEFTY2, LEP, LEPR, LGALS3, LGALS9, LHB
7. LIF, LIFR, LILRB1, LRP8, LTA, MDK, MLN, MST1, MSTN, MT-RNR2, NDP, NECTIN4, NELL2, NGF, NMB, NMS, NMU, NODAL, NPB, NPFF, NPPA, NPS, NPW, NPY, NRCAM, NRG1, NRG2, NRG3, NRG4, NRP1, NRTN, NTF3, NTF4, NTN1, NTN4, NTS, OLR1, OMD, OSM, OXT, PDCD1LG2, PDGFA, PDGFB, PDGFC, PDGFD, PDYN, PENK, PF4, PGF, PI16
8. PIGR, PILRA, PLA2G2A, PLAUR, PLG, PMCH, PNOC, POMC, PPBP, PPIA, PPY, PRL, PRLH, PRLR, PROK1, PROK2, PSPN, PTGDS, PTH, PTH2, PTHLH, PTN, PYY, QRFP, RAET1E, RAET1G, RARRES2, RELN, RLN1, RLN2, RLN3, RNASET2, RSPO1, RSPO2, RSPO3, RSPO4, SAA1, SCT, SDC1, SDC2, SEMA3A, SEMA3C, SEMA3E, SEMA3F, SFRP2, SFRP4, SFRP5, SFTPD, SHH, SIGLEC10
9. SLIT1, SLIT2, SORL1, SOSTDC1, SPP1, SPX, SST, TAC1, TAC3, TAFA1, TAFA4, TAFA5, TEK, TF, TFRC, TG, TGFA, TGFB1, TGFB2, TGFB3, TGFBR3, THPO, TNC, TNF, TNFRSF1A, TNFRSF1B, TNFRSF25, TNFRSF6B, TNFSF10, TNFSF11, TNFSF12, TNFSF13, TNFSF13B, TNFSF14, TNFSF15, TNFSF18, TNFSF9, TRH, TSHB, TSLP, TULP1, UCN, UCN2, UCN3, ULBP2, UTS2, UTS2B, VASN, VEGFA, VEGFB
10. VEGFC, VEGFD, VIP, VTN, VWF, WIF1, WNT1, WNT10A, WNT11, WNT16, WNT2, WNT2B, WNT3, WNT3A, WNT4, WNT5A, WNT5B, WNT6, WNT7A, WNT7B, WNT8A, WNT8B, WNT9A, WNT9B, XCL1, XCL2